Erythritol degradation in Rhizobium meliloti (strain 1021) (Ensifer meliloti) (Sinorhizobium meliloti)

Class: Carbohydrate metabolism

Member: L-erythrulose-1-phosphate isomerase, gene eryH (R02226), UniProt Q92NH8, EC 5.3.1.33
  L-erythrulose 1-phosphate = D-erythrulose 4-phosphate [RHEA:49588]
  Location: Cytoplasm
  Evidence for the pathway: by similarity
